Caption: IL-6 signaling pathway and therapeutic targets
Paper: Pathophysiology, Treatment, and Prognosis of Thrombocytopenia, Anasarca, Fever, Reticulin Fibrosis/Renal Failure, and Organomegaly (TAFRO) Syndrome: A Review. Takuya Kakutani, et al. Curr Issues Mol Biol. 2024 Oct;46(10). PMC11506032, F6
Pathway figure: Pathophysiology, Treatment, and Prognosis of Thrombocytopenia, Anasarca, Fever, Reticulin Fibrosis/Renal Failure, and Organomegaly (TAFRO) Syndrome: A Review
